ANKZF1 (Homo sapiens): relations recorded in Comparative Toxicogenomics Database
This database curates links between chemicals and genes. Its gene-to-gene pairs are inferred by rule, often only because both genes are linked to the same chemical, so the cited papers may not show a direct effect.

ANKZF1 has its expression controlled by INS [PMID 28628672].
ANKZF1 is affected by 17beta-estradiol [PMID 31614463]; 2,3,7,8-tetrachlorodibenzodioxine [PMID 21570461, 22574217]; 3-isobutyl-1-methyl-7H-xanthine [PMID 28628672]; CGP 52608 [PMID 28238834]; FR900359 [PMID 37730182]; Lactic Acid [PMID 30851411]; N(alpha)-methyl-L-tryptophan [PMID 31054353]; aflatoxin B1 [PMID 27153756]; all-trans-retinoic acid [PMID 33167477]; aristolochic acid A [PMID 33212167]; benzo[e]pyrene [PMID 30157460]; bisphenol A [PMID 28505145, 31601247]; bisphenol F [PMID 28628672]; cobalt dichloride [PMID 19320972, 22202117]; copper(II) sulfate [PMID 19549813]; coumarin [PMID 35688186]; curcumin [PMID 17198877]; dexamethasone [PMID 28628672]; doxorubicin [PMID 29803840]; indometacin [PMID 28628672]; ivermectin [PMID 32959892]; methapyrilene [PMID 30157460]; ribonucleotide; silicon dioxide [PMID 25895662]; sodium arsenite [PMID 30528433].
ANKZF1 is affected by sunitinib [PMID 31533062]; zinc dichloride [PMID 22202117].
ANKZF1 is in a complex with RORA.